Organism: Streptococcus pyogenes serotype M5 (strain Manfredo)

Member: Phosphate acyltransferase, gene plsX (SpyM50018), UniProt A2RBZ0, EC 2.3.1.274
  a fatty acyl-[ACP] + phosphate = an acyl phosphate + holo-[ACP] [RHEA:42292]
  Location: Cytoplasm
  Function: Catalyzes the reversible formation of acyl-phosphate (acyl-PO(4)) from acyl-[acyl-carrier-protein] (acyl-ACP). This enzyme utilizes acyl-ACP as fatty acyl donor, but not acyl-CoA.
  Evidence for the pathway: by sequence model
Member: Glycerol-3-phosphate acyltransferase, gene plsY (SpyM51098), UniProt A2REZ8, EC 2.3.1.275
  an acyl phosphate + sn-glycerol 3-phosphate = a 1-acyl-sn-glycero-3-phosphate + phosphate [RHEA:34075]
  Location: Cell membrane; Multi-pass membrane protein
  Evidence for the pathway: by sequence model

Pathway: phospholipid metabolism (lipid metabolism) in Streptococcus pyogenes serotype M5 (strain Manfredo).
